A biochemical reaction

## Equation
Citrate <=> Isocitrate

## Compounds
Citrate (C00158, C6H8O7)
Isocitrate (C00311, C6H8O7)

## Substrate-product pairs
Citrate / Isocitrate (RC00497)

## Pathways
Metabolic pathways (map01100)
Carbon metabolism (map01200)
2-Oxocarboxylic acid metabolism (map01210)
Biosynthesis of amino acids (map01230)

## Modules
Citrate cycle (TCA cycle, Krebs cycle) (M00009)
Citrate cycle, first carbon oxidation, oxaloacetate => 2-oxoglutarate (M00010)

Name of this reaction: citrate hydroxymutase
KEGG reaction R01324

## Enzymes
aconitate hydratase (EC 4.2.1.3)

## Orthologs
aconitate hydratase (ACO, K01681): human ACO1, ACO2; budding yeast ACO1; Arabidopsis ACO3, ACO2, ACO1
aconitate hydratase 2 / 2-methylisocitrate dehydratase (acnB, K01682): E. coli acnB
aconitate hydratase A / 2-methylisocitrate dehydratase (acnA, K27802): E. coli acnA

## Comment
two-step reaction (see R01325+R01900)

## Cross-references
RHEA: 10339
